Organism: Homo sapiens
Source: HGNC, mainclass

Members (19):
- WNT1, WNT10A, WNT10B, WNT11, WNT16, WNT2, WNT2B, WNT3, WNT3A, WNT4, WNT5A, WNT5B, WNT6, WNT7A, WNT7B, WNT8A, WNT8B, WNT9A, WNT9B

Category: Wnt family